Organism: Homo sapiens
Source: PhosphoSitePlus regulatory sites

Modified sites with a known effect (1):
- Y1030 phosphorylation: LSSSENPyATIKDPP | function: molecular association, regulation | process: cell growth, induced | protein binding: Notch 1 (induced) | PMID 23954233; 28498977

Protein: MEGF10 (multiple EGF like domains 10)
Protein type: Membrane protein, integral
UniProt: Q96KG7
